FBXL7 (F-box and leucine-rich repeat protein 7)
Signalling relations curated in SPIKE. Organism: Homo sapiens.

- Interacts with: SKP1 (Y2H) [PMID 17145710]